PRKAG1 (Homo sapiens): relations recorded in PhosphoSitePlus

PRKAG1 has its phosphorylation controlled by PRKDC [PMID 31983282].